PpGpp biosynthesis in Aliivibrio fischeri (strain MJ11) (Vibrio fischeri)

Class: Purine metabolism

Sub-pathway: ppGpp from GTP
Step 2 of 2: Guanosine-5'-triphosphate,3'-diphosphate pyrophosphatase, gene gppA (VFMJ11_0053), UniProt B5FF86, EC 3.6.1.40
  guanosine 3'-diphosphate 5'-triphosphate + H2O = guanosine 3',5'-bis(diphosphate) + phosphate + H(+) [RHEA:13073]
  Evidence for the pathway: by sequence model
